N-Nitrosopyrrolidine
Homo sapiens, Comparative Toxicogenomics Database, MeSH D009242

N-Nitrosopyrrolidine results in decreased expression of mRNA:
- ABAT, ABCA10, ABCB4, ABCC11, ABCC6, ABCC6P1, ABCG5, ABCG8, ACBD4, ACOT12, ACOX2, ACSM2A, ACSM2B, ACSM5, ACSS1, ADAMTSL3, ADGRF5, ADGRG7, ADH1A, ADH1B, ADH4, AFF3, AFM, AFMID, AGMO, AGXT, AGXT2, AKAP6, ALDH8A1, AMBP, ANG, ANGPTL3, ANGPTL8, ANKK1, ANKRD2, ANLN, ANO1, ANXA10, AOC4P, AP4S1, APBA1, APCS, APLN, APOA4, APOA5, AQP4, AQP7, ARHGAP11A, ARHGEF39, ARK2C, ASPDH, ASPM, ATP13A4, ATP8B4, AURKA, AURKB, AXDND1, BANF1P2, BCAS3, BCKDHB, BDH1, BEST4, BIRC5, BMS1P4, BNIP3P1, BORA, BRIP1, BUB1, BUB1B, C11orf65, C21orf58, C3P1, C4orf46, C5, C8A, C8B, C8orf44, C9, CA3, CA9, CACNA1D, CAMK4, CASP16P, CCDC106, CCDC13-AS2, CCDC141, CCDC146, CCDC170, CCDC198, CCL16, CCNA2, CCNB1, CCNB3, CDC20, CDC20P1, CDC25C, CDCA2, CDCA3, CDCA8, CDK1, CDKAL1, CDKN2C, CDKN3, CEACAM20, CEBPA, CENPA, CENPE, CENPF, CENPI, CENPK, CENPL, CENPM, CENPP, CENPW, CEP128, CEP152, CEP55, CFAP20DC, CFAP43, CFAP70, CFB, CFHR3, CFHR4, CHN2, CHRDL1, CIDEB, CIMIP2A, CIP2A, CIT, CKAP2L, CKS2, CLDN14, CMSS1, CNKSR2, CNN2P1, CNTNAP4, COL18A1, COL5A2, COL9A1, COLCA1, COLQ, COMMD1, COQ10A, COXFA4L2, CPN1, CPS1, CPVL, CRB1, CRIP3, CRP (PMID 32234424)
- CRPPA, CTNNA3, CUBN, CYBA, CYP2A13, CYP2A6, CYP2A7, CYP2D6, CYP2E1, CYP2U1-AS1, CYP3A43, CYP4A11, CYP4F2, CYP7A1, DBH-AS1, DCDC1, DDC, DDR2, DEPDC1, DEPDC1B, DHFR, DHRS2, DIAPH3, DIO1, DIP2C, DLGAP2, DLGAP5, DM1-AS, DNAH6, E2F8, ECT2, EEF1AKMT2, EFCAB11, EFCAB5, EFCAB6, EME1, ENOX1, ENPP3, EPHX2, ERCC6L, ESCO2, ESPL1, ESPN, EXOC3L4, EXOC4, EYA2, F11, F12, F13B, F7, F9, FABP1, FAM151A, RUMY1, RUMY2, RUMY4, SACK1D, FANCD2, FANCI, FAR2P1, FARS2, FBLN7, FBXO15, FBXO43, FBXO5, FER1L6, FGD5, FGF12, FGF14-AS2, FGGY, FGL2, FHIT, FMO5, FN3K, FOLH1B, FUOM, FUT6, FYB2, FYN, G0S2, G6PC1, GALNT13, GAS2L3, GATA6-AS1, GBP7, GC, GINS1, GLDCP1, GLRA3, GLYATL1, GLYCTK, GMDS, GNG7, GNMT, GPM6A, GPR135, GPT, GRAP, GREB1, GRID1, GRM3, GSTA2, GTSE1, H1-2, H1-4, H1-5, H2AC11, H2AC12, H2AC13, H2AC21, H2AC8, H2AX, H2BC11, H2BC13, H2BC15, H2BC17, H2BC18, H2BC21, H2BC3, H2BC8, H3C1, H3C12, H3C13, H3C4, H4C11, H4C3, H4C8, H4C9, HCG27, HJURP, HJV, HMGCS2, HMMR, HNF1A-AS1, HNRNPA1P33, HORMAD2-AS1, HPN, HPX, HS6ST3, HSD17B3, HSD17B6, IGF1, IGSF9, IMMP2L, INCENP, INHBE, INSIG1, IQCH, IQGAP2, IQGAP3 (PMID 32234424)
- ITIH1, KCNH7, KCNH8, KCNMA1, KDM8, KIAA0825, KIF11, KIF14, KIF15, KIF17, KIF18A, KIF18B, KIF20A, KIF20B, KIF22, KIF23, KIF24, KIF2C, KIF4A, KIFC1, KLC4, KLHL32, KLKB1, KMO, KNL1, KNTC1, KRT4, LCN12, LINC00261, LINC00348, LINC00471, LINC00923, LINC01474, LINC01572, LINC01954, LINC02027, LINC02269, LINC02384, LINC02499, LINGO4, LIPC, LIPG, LMNB1, LRBA, LRMDA, LRRC37A7P, LRRIQ1, LSP1P3, MAB21L4, MACROD1, MACROD2, MAD2L1, MAGI1, MAMDC2-AS1, MANEA-DT, MASP2, MBL2, MCHR1, MELK, MFSD2A, MGAM2, MGMT, MICE, MIR210HG, MIR3591, MIR3646, MIS18BP1, MKI67, MMADHC-DT, MND1, MNS1, MOGAT1, MROH8, MSRA, MST1, MT1F, MTCO3P12, MXD3, MYO15A, MYO16, MYO3A, MYO7A, NAALADL2, NAT14, NBPF13P, NCAPG, NCAPG2, NCAPH, NCKAP5, NDC80, NEIL3, NEK2, NEU4, NEURL1B, NFASC, NINL, NLRP6, NR1I3, NRL, NSUN6, NUDT13, NUF2, NUSAP1, OGDHL, OGFR-AS1, OTC, OTUD7A, PAK5, PARD3-DT, PARPBP, PBK, PCAT29, PCK1, PCOLCE-AS1, PCSK9, PFKFB1, PHF19, PHOSPHO1, PIEZO2, PIF1, PIK3C2G, PKHD1, PKLR, PKN2-AS1, PLCB1, PLEKHG7, PLG, PLIN5, PLK1, PMEL, PNPLA7, POC1A, POLA1, POLQ, PPFIA2, PPP1R1A, PPP1R27, PPP1R3B, PPP2R5CP, PRC1, PRIM2, PRKN, PROZ, PRR11, PRR15L, PRTFDC1, PSORS1C3, PSRC1, PTCH2, PTK2B (PMID 32234424)
- PTTG1, RAB26, RACGAP1, RAD51AP1, RAD51-AS1, RAD51B, RALGPS1, RAP2C-AS1, RASGRF2, RBP5, RDH16, RDM1, REEP1, REXO5, RHCE, RIC3, RN7SKP97, RNF133, RNF32-DT, RNU5F-1, RNVU1-6, RNY3, RORC, RPL18P13, RPL23AP5, RPL9P11, RPS3P2, RRM2, RSRC1, RTKN2, RTL9, SARDH, SCART1, SCD, SCP2, SCTR-AS1, SDK1, SELENBP1, SEMA6A-AS1, SERPINA10, SERPINF1, SFXN2, SGO1, SGO2, SH3PXD2A, SHANK2, SHCBP1, SHD, SKA1, SKA2, SKA3, SLAMF9, SLC15A1, SLC16A11, SLC22A1, SLC22A25, SLC22A7, SLC25A10, SLC25A21, SLC25A33, SLC25A34, SLC27A5, SLC28A1, SLC2A14, SLC39A5, SLC4A4, SLC51A, SLC5A2, SLC5A9, SLC6A1, SLC6A13, SLC6A4, SLED1, SMC2, SMC4, SMPD3, SMYD3, SNORA47, SNTG2, SPAG5, SPC24, SPC25, SPEF1, SPOCK3, SPRN, SRD5A2, SREBF1, ST18, STK31, STMN1, STXBP5-AS1, SUGCT, SULT1E1, SULT2A1, SUPT3H, SYNPR-AS1, SYT17, TACC3, TAFA2, TCEA3, TDO2, TENM1, TF, TFR2, THRSP, TIGD7, TINAGL1, TJP3, TK1, TLCD3B, TLX1, TM6SF2, TMEM135, TMEM178A, TMEM220-AS1, TMEM82, TMPO-AS1, TMPRSS6, TMPRSS9, TNFSF14, TOP2A, TPH1, TPH2, TPK1, TPRG1, TPX2, TRAPPC9, TRHDE, TRIP13, TROAP, TSPOAP1, TTC39C, TTC7B, TTK, TTPA, TUBA3E, TXLNB, TYRP1, UGT1A4, UGT1A7, UPB1, UROC1, VIL1, VTCN1, WDR72, WNK3, WWOX, XRCC4, ZG16, ZMYND12 (PMID 32234424)
- ZNF382, ZRANB3, ZSCAN12P1, ZWINT (PMID 32234424)
- PRKN (PMID 35690182)

N-Nitrosopyrrolidine results in increased expression of mRNA:
- ACER2, ACHE, ACTL10, ADAM19, ADAM28, ADAMTS1, ADGRE1, ADGRF4, ADGRG1, AEN, AKAP12, AKR1B1, AKR1B10, AKR1B15, AMIGO2, APOL3, ARG2, ARHGEF37, ARID3A, ARL14, ARSG, ARVCF, ASNS, ATF3, B4GALNT1, BATF3, BBC3, BDKRB2, BTG2, C5AR1, C6orf141, CA12, CALB2, CASP14, CBR3, CCK, CCL20, CCR1, CD3D, CD44, CDC42EP1, CDC42EP2, CDR2L, CEACAM1, CERKL, CHAC1, CHRNA3, CIMAP2, CLMP, COCH, CPA5, CPB2-AS1, CREB5, CRISP3, CRYBG2, CXCL11, CYP19A1, CYTH4, DLL3, DRAM1, DRAXIN, DRD5P1, DRD5P2, DUSP15, DUSP2, DUSP4, DUSP5, DUSP6, DUSP8, DYNLT4, EGR1, EGR2, ELAPOR1, ENC1, ENTREP1, EPHA2, EPS8L3, EREG, ETV7, EVA1B, FAM124A, FAM167A, FAM171A2, FAS, FAT3, FAXDC2, FBLIM1, FBXO39, FGF10, FHL2, FILIP1L, FLRT2, FNDC5, FOS, FOSL1, FOXA3, FOXF1, FOXL1, FOXQ1, FPR1, FST, FSTL4, GBP4, GCNT3, GDF11, GDF15, GDNF, GEM, GIMAP5, GJA3, GJB3, GNG2, GPR161, GPR87, GPRIN1, GPRIN3, GPSM1, GRIN2C, HBEGF, HEPACAM, HES2, HIC1, HKDC1, HMOX1, HOMER3, HOPX, HOXB9, HRH1, HSD11B1, HSD11B2, ICOSLG, IER3, IGFBP1, IGFBP3, IGSF10, IKZF3, IL17RD, IL18RAP, IL33R, IL21R, IL27RA, INKA2, IRAK2, ISG20, ITGA2, JPT1, JUN, KANK3, KBTBD8, KCNV1 (PMID 32234424)
- KIAA0513, KLF4, KRT20, KSR2, LAMC2, LFNG, LHFPL2, LIF, LINC00460, LINC00941, LINC01094, LINC01564, LINC02541, LIPH, LMO2, LNCOG, LRFN1, LRRC73, LURAP1L, MARCKSL1, MDK, MEX3B, MIR3189, MMP10, MMP12, MPZ, MUC13, MYH4, NALF2, NANOS1, NCF2, NECTIN1, NECTIN4, NEFL, NEURL3, NFKBIE, NGFR, NLRP11, NPAS1, NPTX2, NPTXR, NPY1R, NPY5R, NR4A1, NUTM2A, OASL, ODC1, OR5BH1P, OVGP1, PAX9, PCDH1, PCDHAC2, PDLIM3, PFKP, PGM2L1, PHLDA1, PHLDA2, PHLDA3, PLA2G4C, PLCD4, PLK2, PLK3, PMAIP1, PMEPA1, PPDPF, PPM1D, PRDM4, PRR5L, PRR7, PSMD10P2, PTHLH, PTPRH, PYHIN1, RAC2, RASD1, RASEF, RASGRP1, RDH12, RFPL4A, RGCC, RGS16, RHBDF2, RHOV, RIN1, RNA5-8SP2, RNA5-8SP6, RNASE7, RND1, RNF122, RNF150, RNF24, RRAD, RTN2, S100A14, S100A16, S100A8, S100A9, S1PR2, S1PR3, SBK1, SCAT8, SCRN1, SDCBP2, SDR16C5, SERPINB8, SERPINE1, SERTAD1, SFN, SH3BP5, SLAMF7, SLC16A3, SLC16A6, SLC16A9, SLC27A4, SLC35E4, SLC3A2, SLC43A2, SLC44A2, SLC5A11, SLC6A6, SLC7A11, SLC7A8, SLC9A2, SMIM29, SOX4, SPHK1, SPRY4, SPX, SRC, SRPX2, STK32A, STMN4, SYTL1, TAC1, TAP1, TBX15, TCAF2, TCIM, TGFB3, THBD, THSD1, TLCD1, TLR4, TMC6, TMEM151A, TMEM217, TNFRSF10A, TNFRSF21, TNFRSF9, TRAV13-2 (PMID 32234424)
- TRAV8-5, TRIB1, TRIM31, TRIM36, TSPAN15, TUBA1A, TUFT1, UGT2B11, UGT2B15, VSIG1, WFDC21P, WNT10B, WNT4, WNT7B, XKRX, ZDHHC18, ZFP69B, ZNF286B, ZNF385A, ZNF433, ZNF74, ZNFX1, ZP1 (PMID 32234424)

Interactions in context:
- CYP2A6 protein affects the metabolism of and results in increased activity of N-Nitrosopyrrolidine (PMID 11774366)
- CYP2A6 protein results in increased metabolism of N-Nitrosopyrrolidine (PMID 12214673)
- CYP2E1 protein affects the metabolism of and results in increased activity of N-Nitrosopyrrolidine (PMID 11774366)

Effects on cell and tissue processes:
- Ascorbic Acid inhibits the reaction [N-Nitrosopyrrolidine results in increased apoptotic process], in HL-60 Cells (PMID 18344201)
- Ascorbic Acid inhibits the reaction [N-Nitrosopyrrolidine results in increased apoptotic process], in Hep G2 Cells (PMID 18344201)
- N-Nitrosopyrrolidine results in increased apoptotic process, in HL-60 Cells (PMID 18344201)
- N-Nitrosopyrrolidine results in increased apoptotic process, in Hep G2 Cells (PMID 18344201)
